Organism: Homo sapiens

Regulation collected from pathway and interaction resources:
Binding partners, no direction known: CBX3 [HPRD, SPIKE; PMID 16713569]; LAMB1 [HPRD, SPIKE; PMID 16713569]; MDFI [HPRD, SPIKE; PMID 16713569]; PPP2R3A [HPRD, SPIKE; PMID 16713569]

Intercellular roles and location: intracellular

Target: ATXN7L2
Identifier: Q5T6C5
Protein name: Ataxin-7-like protein 2